Reaction: glyceraldehyde 3-phosphate + pyruvate = 2 H(+) + 2-dehydro-3-deoxy-6-phospho-D-galactonate
Mass and charge balanced.

The same reaction in each source database:
- BiGG: Glyceraldehyde 3-phosphate + Pyruvate = 2-Dehydro-3-deoxy-D-galactonate 6-phosphate

Names: 2-dehydro-3-deoxy-6-phosphogalactonate aldolase; 2-dehydro-3-deoxy-phosphogluconate/2-dehydro-3-deoxy-6-phosphogalactonate aldolase
EC numbers: 4.1.2.21 (2-dehydro-3-deoxy-6-phosphogalactonate aldolase); 4.1.2.55 (2-dehydro-3-deoxy-phosphogluconate/2-dehydro-3-deoxy-6-phosphogalactonate aldolase)
Source identifiers: BiGG DDPGALA
MetaNetX MNXR153318
